Candidate Homo sapiens genes, from OCR of the figure and alias matching: IGFBP3, CCNG2, SRC, STAT3, MMP9
Candidate Mus musculus genes, from OCR of the figure and alias matching: Igfbp3, Ccng2, Src, Stat3, Mmp9

Caption: Model for cyclin G2 inhibiting the growth and metastasis of OSCC by binding to IGFBP3 and regulating the FAK-SRC-STAT signal pathway. Cyclin G2 interacts with IGFBP3 and inhibits the binding between integrin and IGFBP3 and the phosphorylation of FAK. FAK dephosphorylation inhibits the FAK-SRC-STAT signal pathway, thereby inhibiting tumorigenesis.
Paper: Cyclin G2 Inhibits Oral Squamous Cell Carcinoma Growth and Metastasis by Binding to IGFBP3 and Regulating the FAK-SRC-STAT Signaling Pathway. Danning Wang, et al. Front Oncol. 2020;10:560572. PMC7677509, F6
Pathway figure: Cyclin G2 inhibiting the growth and metastasis of OSCC by binding to IGFBP3 and regulating the FAK-SRC-STAT signal pathway
